MOBT Alleviates Pulmonary Fibrosis through an lncITPF–hnRNP-l-Complex-Mediated Signaling Pathway
MOBT Alleviates Pulmonary Fibrosis through an lncITPF–hnRNP-l-Complex-Mediated Signaling Pathway. Pan Xu, et al. Molecules. 2022 Aug;27(16):5336. PMC9414852, F8

Anti-pulmonary fibrotic mechanism of MOBT. MOBT inhibited lncITPF transcription by preventing p-Smad2/3 translocation from the cytoplasm to the nucleus, resulting in the reduction of the lncITPF–hnRNP L complex. The decreased lncITPF–hnRNP L complex reduced MEF2c expression by blocking its alternative splicing, which in turn inhibited the expression of MEF2c target genes, such as TAGLN2 and FMN1.

Automatic matches of the figure's words to Homo sapiens gene names (unchecked): SMAD2, SMAD3, SMAD4, HNRNPL, MEF2C, FMN1, TAGLN2
Automatic matches of the figure's words to Mus musculus gene names (unchecked): Smad2, Smad3, Smad4, Hnrnpl, Mef2c, Fmn1, Tagln2
